Organism: Schizosaccharomyces pombe 972h-

Components:
1. mrp49 (Large ribosomal subunit protein mL61, UniProt C6Y4D2)
2. new15 (Large ribosomal subunit protein bL35m, UniProt G2TRP2)
3. tam9 (Large ribosomal subunit protein bL31m, UniProt G2TRQ8)
4. mrpl40 (Large ribosomal subunit protein uL24m, UniProt O14178)
5. mrpl28 (Large ribosomal subunit protein mL40, UniProt O14181)
6. mrpl7 (Large ribosomal subunit protein uL5m, UniProt O14337)
7. mrpl35 (Large ribosomal subunit protein mL38, UniProt O14341)
8. mrpl3 (Large ribosomal subunit protein mL44, UniProt O43042)
9. mrpl33 (Large ribosomal subunit protein uL30m, UniProt O59856)
10. mrpl24 (Large ribosomal subunit protein bL28m, UniProt O60091)
11. mrpl23 (Large ribosomal subunit protein uL13m, UniProt O60118)
12. mhr1 (Large ribosomal subunit protein mL67, UniProt O60147)
13. mrpl39 (Large ribosomal subunit protein bL33m, UniProt O74394)
14. mrpl22 (Large ribosomal subunit protein uL22m, UniProt O74464)
15. yml6 (Large ribosomal subunit protein uL4m, UniProt O74801)
16. mrpl38 (Large ribosomal subunit protein uL14m, UniProt O94292)
17. mrpl8 (Large ribosomal subunit protein bL17m, UniProt O94345)
18. mrpl32 (Large ribosomal subunit protein bL32m, UniProt O94379)
19. mrpl17 (Large ribosomal subunit protein mL46, UniProt O94398)
20. rtc6 (Large ribosomal subunit protein bL36m, UniProt O94690)
21. mrpl20 (Large ribosomal subunit protein mL58, UniProt O94723)
22. mrpl44 (Large ribosomal subunit protein mL53, UniProt P62506)
23. mrpl4 (Large ribosomal subunit protein uL29m, UniProt P87232)
24. mrp11 (Large ribosomal subunit protein uL10m, UniProt Q09724)
25. mrp20 (Large ribosomal subunit protein uL23m, UniProt Q09727)
26. mrpl16 (Large ribosomal subunit protein uL6m, UniProt Q09865)
27. img2 (Large ribosomal subunit protein mL49, UniProt Q10139)
28. mrpl27 (Large ribosomal subunit protein mL41, UniProt Q5WRL1)
29. mrp7 (Large ribosomal subunit protein bL27m, UniProt Q9HDV5)
30. mrpl1 (Large ribosomal subunit protein uL1m, UniProt Q9P6M9)
31. mrpl9 (Large ribosomal subunit protein uL3m, UniProt Q9P6P6)
32. aco2 (Aconitase-ribosomal protein bL21m fusion protein, UniProt Q9P7D4)
33. SPCC24B10.04 (Uncharacterized protein C24B10.04, UniProt Q9P7K1)
34. mrx14 (Large ribosomal subunit protein bL34m, UniProt Q9P7L9)
35. SPCC777.17c (Large ribosomal subunit protein bL9m, UniProt Q9P801)
36. mrpl31 (Large ribosomal subunit protein mL60, UniProt Q9UR27)
37. mrpl12 (Large ribosomal subunit protein bL12m, UniProt Q9USJ9)
38. img1 (Large ribosomal subunit protein bL19m, UniProt Q9UT87)
39. mrpl19 (Large ribosomal subunit protein uL11m, UniProt Q9UTK2)
40. mrpl51 (Large ribosomal subunit protein mL43, UniProt Q9UUC8)
41. mrpl25 (Large ribosomal subunit protein mL59, UniProt Q9UUJ5)
42. mrpl10 (Large ribosomal subunit protein uL15m, UniProt Q9Y7M5)
43. rml2 (Large ribosomal subunit protein uL2m, UniProt Q9Y7P4)
44. mrpl37 (Large ribosomal subunit protein mL54, UniProt Q9Y7U8)
45. mrp15 (Large ribosomal subunit protein mL57, UniProt Q9Y7Z7)
46. mrpl16 (Large ribosomal subunit protein uL16m, UniProt Q9Y822)
47. RNA URS0001BBE0D5_4896

Evidence: biological system reconstruction evidence based on inference from background scientific knowledge used in manual assertion (ECO:0005547)
References: PMID 18245278

Complex: 54S mitochondrial large ribosomal subunit
Complex Portal accession: CPX-10323

Component of the ribosome, the site of protein biosynthesis resulting from translation of messenger RNA (mRNA). Responsible for the catalytic activity of the ribosome, the peptidyltransferase activity required to catalyze peptide bond formation. The mitochondrial ribosome (mitoribosome) is responsible for the synthesis of mitochondrial genome-encoded proteins, including at least some of the essential transmembrane subunits of the mitochondrial respiratory chain. The mitoribosomes are tethered to the mitochondrial inner membrane and translation products are cotranslationally integrated into the membrane.

Gene Ontology: mitochondrial translation (GO:0032543); mitochondrial large ribosomal subunit (GO:0005762); translation regulator activity (GO:0045182)